Causal activity model. Organism: Danio rerio.

1. activity of drd2a [mutant phenotype: PMID 34555394]
   is causally upstream of or within negative regulation of sensory perception of pain [mutant phenotype: PMID 34555394]

Gene products: drd2a

Model: negative regulation of sensory perception of pain enabled by drd2a Drer